DOCK1 (dedicator of cytokinesis 1)
Signalling relations curated in SPIKE. Organism: Homo sapiens.

- Member of: RhoGEFs (family)
- Interacts with: RHOG (Y2H) [PMID 17145710]; FYN [PMID 17474147]; GRB2 [PMID 17474147]; NCOA1 [PMID 17474147]; SLK [PMID 17474147]; RAC1 (Y2H) [PMID 12134158, 17145710]; NCK2 (IP) [PMID 11240126, 16713569]; AHSA1 [PMID 17474147]; ELMO1 (Y2H) [PMID 12134158, 17145710]; MAP1LC3B [PMID 20562859]; NCK1 [PMID 17474147]; CRK [PMID 17474147]; SRC [PMID 17474147]